# Golgi apparatus
Organism: Homo sapiens
Source: HPA subcellular, location

Members (1242):
ABCA1, ABCA7, ABCB6, ABCC4, ABCC8, ABCG1, ACAP1, ACAP3, ACBD3, ACCS, ACHE, ACSL4, ADAMTS14, ADAMTS20, ADAMTSL5, ADAT2, ADCY2, ADCY6, ADGRE5, ADGRF3, ADI1, AFP, AFTPH, AGPAT4, AGTRAP, AHSG, AIG1, AJM1, AJUBA, AKAP5, AKAP9, AKR1E2, AKR7A2, AKR7A3, AKR7L, AKT3, AKTIP, ALB, ALG2, ALKBH5, ALX1, AMBP, AMFR, AMIGO2, AMY1A, AMY1B, AMY1C, AMY2A, AMY2B, ANAPC10
ANGPTL2, ANGPTL8, ANKRD26, ANKRD40, ANKRD49, ANO9, AOC3, AP1AR, AP1B1, AP1G1, AP1S1, AP1S2, AP3B2, AP5B1, APAF1, APBA1, APBA2, APC, APLP1, APLP2, APOH, APOM, APP, ARCN1, ARFGAP1, ARFGAP2, ARFGAP3, ARFGEF1, ARFGEF2, ARFIP1, ARFIP2, ARFRP1, ARHGAP32, ARHGEF10L, ARL1, ARL4D, ARMCX3, ARR3, ARSA, ARSB, ARSI, ARSL, ASAP1, ASB13, ASB7, ASCC3, ASH1L, ASIC1, ASIC4, ASTN1
ATAT1, ATF3, ATP11A, ATP2C1, ATP6V0A1, ATP7A, ATP7B, ATR, B2M, B3GALNT2, B3GNT7, B3GNT9, B4GALNT3, B4GALT1, B4GALT2, B4GALT3, B4GALT4, B9D2, BARX2, BCL6, BEGAIN, BET1L, BGN, BHLHA15, BICD2, BIRC6, BLOC1S3, BLZF1, BORCS6, BPNT2, BROX, BRSK2, BSDC1, BST2, BTG4, C11orf24, C15orf40, C17orf75, C19orf18, C1QTNF2, C1QTNF3, C1QTNF4, C1orf162, C2orf80, C4BPB, C4orf33, C5AR1, C6orf132, C8orf34, C8orf88
C9orf85, CA7, CACNB3, CALHM5, CALML4, CAMSAP2, CAND1, CANT1, CAPN9, CASP10, CAV1, CAVIN4, CCAR1, CCDC126, CCDC136, CCDC154, CCDC170, CCDC186, CCDC25, CCDC68, CCDC69, CCDC71L, CCDC91, CCL15, CCL2, CCN2, CCNB2, CCNI, CCNI2, CCPG1, CD1B, CD1C, CD1E, CD2, CD300C, CD36, CD37, CD3E, CD40LG, CD44, CD59, CD68, CD74, CD83, CD99, CDC123, CDC25A, CDH1, CDH15, CDH9
CDHR1, CDK13, CDK15, CDK20, CEP83, CEP85, CERT1, CES2, CFAP20DC, CFAP410, CGREF1, CHEK2, CHI3L1, CHRM2, CHRM4, CHST11, CHST12, CHST13, CHST14, CHST2, CHST3, CIDEB, CILK1, CIMIP5, CLASP2, CLCN5, CLDN20, CLEC14A, CLEC2D, CLIP2, CLSPN, CLTA, CMTM4, CMTM5, CNKSR2, CNTRL, COG2, COG3, COG4, COG5, COG6, COG7, COG8, COL16A1, COL17A1, COL18A1, COL20A1, COL8A2, COLEC12, COLGALT1
COMMD9, COMP, COMTD1, COPA, COPB1, COPB2, COPE, COPG1, COQ10A, CORO6, CPA2, CPA3, CPEB4, CPNE6, CPQ, CRACD, CRAT, CRYL1, CSDE1, CSF2RB, CSGALNACT1, CSPG5, CST3, CTAG1B, CTNNA1, CTSL, CTTN, CUL5, CUSTOS, CUX1, CWF19L1, CWH43, CXCL16, CXCL8, CXXC4, CYB5D1, CYB5R2, CYP2D6, CYP2U1, CYTH2, DAPK2, DCBLD2, DCC, DCLRE1C, DDX31, DDX54, DELE1, DENND11, DENND4B, DENND4C
DENND5A, DEPDC1B, DHRS11, DHRS12, DHX58, DKK2, DLK1, DLL3, DNAAF2, DNAAF6, DNAH14, DNAJB7, DNAJC5, DNM2, DNM3, DNMBP, DOCK4, DPH5, DPP7, DPY30, DRAM2, DSCAM, DTNB, DTX3, DUX4, DVL3, DYM, EBAG9, EDN1, EEF1G, EFCAB14, EFHD1, EGFR, EHF, EI24, ELANE, EMC8, EMILIN3, ENPP2, ENPP6, ENTPD6, EOMES, EPHA2, EPHA5, ERAP2, ERGIC2, ERI2, ERICH5, ERMAP, ERV3-1
ESCO2, ESD, EVI2A, EVI5, EVI5L, EXOC3L2, EXT2, F5, FABP3, FABP7, FAM107B, FAM114A1, FAM149A, FAM161A, FAM174A, FAM174C, FAM178B, FAM199X, FAM20B, FAM20C, FAM210A, FAM219A, FAM219B, FAM222A, FAM228B, FAM229B, FAM241A, FAM3C, FAM78B, FAM89A, FAM8A1, FAR2, FBN1, FBXL8, FBXO31, FBXW4, FCGBP, FCGR1A, FCGR2A, FCGR2C, FCMR, FEM1A, FEZ2, FKBP10, FKBP14, FKBP1A, FKBP1B, FKBP1C, FKBP9, FKRP
FLNB, FLOT1, FMNL2, FMNL3, FNDC3A, FPR1, FRMD3, FRMD4A, FRMD4B, FRMPD2, FSD1L, FSTL1, FURIN, FUT10, FUT11, FUT6, FUT7, FUT8, G2E3, GABRD, GAGE1, GAGE10, GAGE12B, GAGE12F, GAGE12G, GAGE12H, GAGE12J, GAGE13, GAGE2A, GAGE2E, GAK, GAL, GALE, GALK1, GALNT10, GALNT14, GALNT15, GALNT17, GALNT18, GALNT2, GALNT3, GALNT4, GALNT5, GALNT6, GALNT7, GALNT8, GAPT, GARIN1B, GAS8, GASK1B
GBA2, GBF1, GBP4, GCC1, GCC2, GCGR, GCNT2, GCNT3, GCNT4, GDF11, GDF15, GDF9, GDPD5, GFRA1, GGA1, GGA2, GGA3, GGN, GIMAP7, GIPC3, GLB1, GLG1, GLIPR1L2, GLIS3, GLT8D1, GLT8D2, GLYATL1, GLYATL1B, GLYCTK, GNAI1, GNAI3, GNB1, GNB3, GNB4, GNPDA1, GNPDA2, GNPTAB, GOLGA1, GOLGA2, GOLGA3, GOLGA4, GOLGA5, GOLGA8A, GOLGA8B, GOLGB1, GOLIM4, GOLM1, GOLM2, GOLPH3, GOLPH3L
GOPC, GORAB, GORASP1, GORASP2, GOSR2, GPC6, GPR107, GPR108, GPR143, GPSM1, GRAMD2B, GRK2, GRK7, GSKIP, GSX1, GTPBP1, GUK1, GZMK, H1-0, HBEGF, HCST, HDAC3, HDAC5, HEATR5B, HELLS, HEPN1, HFM1, HGD, HHAT, HID1, HIDE1, HLA-A, HLA-DQB1, HMCN1, HMOX1, HOOK3, HOXB6, HPS3, HS6ST2, HSD17B13, HSPA12A, HSPB2, HYI, IFITM1, IFNGR2, IFT57, IFT74, IGF2, IGF2R, IGFBP1
IGFBP7, IGSF9B, IL17RD, IL18, IL26, IL6ST, ILVBL, INHA, INMT, INPP5E, INPPL1, IPO5, IRX1, ISLR, ITFG1, ITFG2, ITIH2, ITIH5, ITM2A, ITM2B, JAG1, JAKMIP2, JAM3, JHY, KCNF1, KCNJ12, KCNJ18, KCNRG, KCNS3, KCT2, KDELR1, KEL, KIAA0319L, KIAA1210, KIAA1755, KIAA2013, KLF5, KLHL20, KRBOX1, LACTB2, LAMC2, LAMTOR1, LAPTM4A, LAPTM4B, LAT, LAX1, LCK, LDLRAD1, LFNG, LGI4
LHFPL4, LHX1, LIG1, LINGO4, LITAF, LMAN2, LMX1A, LRAT, LRBA, LRIG2, LRP2BP, LRRC27, LRRC28, LRRC4, LRRC43, LRRC63, LRRC8C, LRRN1, LRRTM1, LTBR, LY75, LYN, LYSET, LYZ, MAB21L4, MAF, MAFB, MAGEA9B, MAL, MALRD1, MAN1A1, MAN1A2, MAN2A1, MANEA, MANEAL, MANSC1, MAPK4, MARCHF1, MARCO, MARF1, MASP2, MATN3, MAX, MBOAT4, MCOLN1, MCTP1, MDFIC, MDGA1, MED13L, MED8
MEST, METTL26, METTL3, MFAP3, MFSD13A, MGAT2, MGAT4A, MGAT4B, MICB, MID1, MIF4GD, MINAR1, MKRN2OS, MLST8, MMP11, MPHOSPH9, MPIG6B, MPLKIP, MPPE1, MPZL3, MS4A12, MS4A3, MSH6, MTOR, MVB12B, MYLK4, MYOM3, MYRIP, MZB1, NAA11, NAA25, NAB1, NADSYN1, NAPRT, NBAS, NBEA, NBN, NBPF1, NBPF10, NBPF11, NBPF12, NBPF14, NBPF15, NBPF19, NBPF20, NBPF26, NBPF8, NBPF9, NCKAP5, NCOA4
NCOA7, NECAB3, NEO1, NETO1, NETO2, NFE2L2, NHLH1, NIPA2, NIPAL1, NKAPL, NKX2-1, NLGN3, NLRP2, NLRP5, NLRP7, NMB, NMT2, NNMT, NOD2, NOTCH2, NOVA2, NPTX1, NPTX2, NPY, NRTN, NSF, NSG2, NSUN6, NTAN1, NTF4, NUBP1, NUCB1, NUCB2, NUDT18, NUDT7, NYAP1, NYNRIN, OAZ2, OCEL1, ODC1, OGFRL1, OLFML2A, ORM1, ORM2, OSBP, OSBPL11, OSBPL9, OTUD6B, P3H2, PAGE4
PAM, PANK3, PAQR8, PARP10, PCDH10, PCDH15, PCDH18, PCDHA1, PCED1B, PCOLCE, PCSK5, PDE4B, PDE4DIP, PDE8A, PDGFA, PDGFD, PDGFRB, PDGFRL, PDXDC1, PEX5, PEX6, PFDN6, PGPEP1, PHACTR2, PHF7, PHKB, PI4KB, PIDD1, PIGQ, PIK3R2, PIK3R6, PINX1, PIP4K2A, PISD, PKMYT1, PLA2G3, PLAGL1, PLAU, PLCB2, PLCB3, PLCXD3, PLD1, PLEKHA3, PLEKHA8, PLEKHH3, PLPP3, PLPPR3, PLSCR1, PLXNA3, PMEL
PMF1, PNCK, PNPLA8, PNRC2, PODXL2, POF1B, POLQ, POLR1D, POMT1, POSTN, PPHLN1, PPP1R15B, PPP1R1C, PPP2R3A, PPP2R3C, PPP2R5C, PPT1, PPT2, PRAM1, PRDM2, PRICKLE2, PRKAA2, PRKAR2B, PRKCD, PROCA1, PROSER3, PRR36, PRRG4, PRTFDC1, PRX, PSEN1, PSMD11, PSMG1, PTCH1, PTGIS, PTGR3, PTGS1, PTHLH, PTPN21, PTPRF, PWP1, QNG1, QPCTL, QSOX1, QSOX2, QTRT2, RAB11FIP4, RAB1B, RAB20, RAB22A
RAB27B, RAB31, RAB6A, RAB6B, RAB6C, RAB6D, RAB8A, RABEP2, RAD23A, RARRES1, RASGEF1A, RASGRF1, RASGRP3, RASSF2, RASSF6, RBFOX1, RBM20, RBP2, RBP5, RC3H1, RCBTB2, REDIC1, RELN, RER1, RET, RETREG2, RFC2, RFK, RFX2, RGL1, RGS18, RHBDD2, RHOF, RHOH, RIMBP2, RIN2, RINT1, RIOK3, RIPOR1, RIT2, RMDN2, RNF121, RNF125, RNF157, RNF182, RNF212B, RNF214, RNF224, RNF24, RNPEP
RPGR, RPL12, RPRD1A, RPS12, RPUSD1, RRAD, RRAGA, RRAGB, RTL3, RUSF1, RXRA, RXYLT1, RYK, RYR1, S100A1, S100A3, S1PR2, SACM1L, SAMD12, SART1, SCAMP2, SCAMP4, SCAND3, SCARF1, SCG2, SCLY, SCN4A, SCOC, SCPEP1, SCRN2, SCYL3, SDC4, SDCBP2, SDE2, SDF4, SEC11A, SEC11C, SEC14L5, SEC16A, SEC22A, SEC22C, SELENOP, SEMA3C, SEMA6D, SERPINB8, SERPINE2, SERPINF2, SERTAD1, SGCE, SGMS1
SGMS2, SGSM3, SH3BP2, SH3BP5L, SHARPIN, SHLD1, SIGLEC11, SIGLEC15, SIPA1, SIPA1L2, SIPA1L3, SIX5, SLA2, SLC16A13, SLC17A1, SLC18B1, SLC23A2, SLC24A3, SLC26A11, SLC26A7, SLC29A3, SLC30A5, SLC30A6, SLC30A7, SLC35A2, SLC35A5, SLC35C1, SLC35C2, SLC35D2, SLC35E1, SLC35F2, SLC35F3, SLC36A4, SLC38A10, SLC39A14, SLC43A1, SLC5A1, SLC6A16, SLC6A4, SLC6A9, SLPI, SMAP1, SMCO1, SMIM13, SMIM5, SMIM7, SMPDL3B, SMYD4, SNAPIN, SNCG
SNTB2, SNX29, SNX31, SORT1, SOSTDC1, SOX7, SPA17, SPAG11A, SPAG11B, SPATA25, SPATA6, SPCS1, SPEM1, SPEM2, SPINK4, SPINT2, SPNS1, SPP1, SPRY1, SPRY4, SPSB4, SRCAP, SRGN, ST6GALNAC1, ST6GALNAC4, ST8SIA2, ST8SIA3, ST8SIA4, STARD13, STH, STK26, STMN3, STMN4, STX10, STX12, STX5, STX6, SULT1B1, SURF4, SUSD5, SYAP1, SYCE3, SYDE1, SYDE2, SYNC, SYNGR2, SYNGR3, SYNGR4, SYT15, SYT15B
SYTL2, SYTL5, TACC3, TAF11, TAF7, TANGO6, TAS1R3, TATDN3, TBC1D14, TBC1D22A, TBC1D23, TBC1D5, TCP11L1, TCTN2, TDRD3, TEDC1, TENT4A, TEX26, TFAP2D, TFR2, TGFB1, TGOLN2, THAP10, THAP2, TIMP1, TIMP3, TJAP1, TLR4, TLR5, TM9SF1, TM9SF3, TMBIM4, TMC8, TMED10, TMED3, TMEM104, TMEM115, TMEM123, TMEM130, TMEM132E, TMEM165, TMEM168, TMEM17, TMEM176B, TMEM181, TMEM184B, TMEM196, TMEM214, TMEM231, TMEM241
TMEM25, TMEM37, TMEM41A, TMEM53, TMEM74, TMEM74B, TMEM80, TMEM86A, TMEM87A, TMEM87B, TMF1, TMPRSS11E, TNFAIP2, TNFRSF11B, TNFRSF17, TNFRSF19, TNFSF9, TNNT1, TNRC6A, TOM1, TP53I11, TP73, TPD52, TPST1, TRAF3IP2, TRAPPC12, TRAPPC3, TRAPPC3L, TRAPPC9, TREM1, TREML1, TRIM22, TRIM55, TRIP11, TRPM1, TRRAP, TSC22D3, TSHZ2, TSLP, TSNAX, TSPAN3, TSPAN31, TSPAN9, TSPYL5, TSR3, TTC33, TTPAL, TTR, TVP23B, TVP23C
TXNDC15, TYMP, UBAC1, UBXN6, UCHL3, UGT3A2, ULBP3, UNC13B, USO1, USP32, USP33, USP8, VAMP4, VAMP8, VGF, VILL, VPS37C, VPS51, VPS53, VPS54, VTI1A, VTI1B, VWA5B2, WDFY1, WDR41, WDR44, WDR45B, WDR54, WDR77, WDR88, WDTC1, WIPI1, WNT10B, WSCD1, WWC1, WWOX, WWP1, XKR4, XKR8, YDJC, YIF1A, YIF1B, YIPF1, YIPF2, YIPF3, YIPF4, YIPF5, ZBBX, ZBED5, ZBTB5
ZC3H12B, ZC3H12C, ZC3H6, ZC3HAV1, ZCCHC4, ZCWPW1, ZDHHC11, ZDHHC11B, ZDHHC13, ZDHHC17, ZDHHC18, ZDHHC21, ZDHHC3, ZDHHC7, ZDHHC9, ZFAND4, ZFPL1, ZKSCAN2, ZMYM5, ZMYND19, ZNF143, ZNF148, ZNF18, ZNF208, ZNF25, ZNF280D, ZNF287, ZNF326, ZNF461, ZNF526, ZNF527, ZNF532, ZNF564, ZNF569, ZNF576, ZNF622, ZNF629, ZNF682, ZNF75D, ZNF90, ZNRF3, ZYG11B